Automatic matches of the figure's words to Homo sapiens gene names (unchecked): GSK3B, CTNNB1, CCND1, FGF3, FGF10

Caption: Red lines show inhibition, and green lines indicate activation
Paper: Wnt/β-catenin interacts with the FGF pathway to promote proliferation and regenerative cell proliferation in the zebrafish lateral line neuromast. Dongmei Tang, et al. Exp Mol Med. 2019 May;51(5):58. PMC6533250, Fig. 7
Pathway figure: Wnt/Beta-catenin interacts with the FGF pathway to promote proliferation and regenerative cell proliferation in the zebrafish lateral line neuromast
